Reaction: NADPH(4-) (CHEBI:57783) + 2 di-mu-sulfido-diiron(2+) (CHEBI:33737) => 2 di-mu-sulfido-diiron(1+) (CHEBI:33738) + NADP(3-) (CHEBI:58349) + hydron (CHEBI:15378)

Catalytic residues:
- Tyr150 (Tyr95 in PDB 1fnb chain A, CATH 2.40.30.10): alter redox potential, steric locator
- Ser151 (Ser96 in PDB 1fnb chain A, CATH 2.40.30.10): proton shuttle (general acid/base)
- Cys327 (Cys272 in PDB 1fnb chain A, CATH 3.40.50.80): alter redox potential, electrostatic stabiliser
- Glu367 (Glu312 in PDB 1fnb chain A, CATH 3.40.50.80): alter redox potential, electrostatic stabiliser, proton shuttle (general acid/base)
- Tyr369 (Tyr314 in PDB 1fnb chain A, CATH 3.40.50.80): alter redox potential, steric locator

Mechanism proposal 1 (rating 3 of 3): The FAD cofactor is the functional catalytic group, however the residues around it are conserved and have roles in bonding, orientation, proton transfer and modification of the reduction potential at the FAD. Ferredoxin (Fd) transfers an electron to FAD via the pi-system of Phe65 of Fd. A proton is transferred from the hydroxyl group of Fd S54, through Glu312 and Ser96, to the isoalloxazine N5 position to produce neutral semiquinone. A second molecule of Fd transfers an electron to the semiquinone to produce anionic hydroquinone. A hydride is transferred from the N5 position of the hydroquinone to the C4 position of NADP+ to produce FAD and NADPH.
Step 1. 
References: (PMID:10651039); (PMID:7677850); (PMID:7897656); (PMID:12047373); (PMID:8518283); (PMID:11256611); (PMID:24321506); (PMID:9852055); (PMID:17224127); (PMID:12079352); (PMID:8890910); (PMID:16216071); (PMID:20163096); (PMID:23181670); (PMID:24200908); (PMID:18279389); (PMID:19583765)

The enzyme is ferredoxin--NADP reductase (EC 1.18.1.2), M-CSA entry 506. Reference protein: PETH (P00455) of Spinacia oleracea (Spinach).
Ferredoxin reductase (FNR) catalyses the final electron transport step of linear photosynthesis, receiving one electron from two electron carrier ferredoxin proteins and uses these electrons to convert NADP+ into NADPH via hydride transfer from atom N(5) of the FAD cofactor using two molecules of ferredoxin (Fd) as the source of the electrons. In chloroplasts and cyanobacteria the enzyme acts on plant-type [2Fe-2S] ferredoxins, but in other bacteria it can also reduce bacterial 2[4Fe-4S] ferredoxins and flavodoxin. FNR is a member of a large family of electron transport proteins containing NAD and FAD binding sites which form an FNR-like module.
